# T-box(Tyr) regulon

Organism: Lactobacillus johnsonii NCC 533
Source: RegPrecise 3
Regulator type: RNA regulatory element
Size: 2 genes in 2 operons
Method: comparative genomics reconstruction; positions are relative to the first gene's start codon

Regulated operons:
- tyrT. Element: TAATTATCGTCACAG... at -223 (score 59.6). Genes: tyrT (LJ1701): Predicted tyrosine transporter, NhaC family.
- tyrS. Element: CATAGGTAATAATAG... at -206 (score 50.1). Genes: tyrS (LJ0175): Tyrosyl-tRNA synthetase (EC 6.1.1.1) ## cluster 1.

Biological process: Amino acid metabolism
Effector: Tyr-tRNA
Regulator family: RF00230
Regulog: T-box(Tyr) - Lactobacillaceae
